MNXR148559: endoglycosylceramidase

Reaction: a ceramide (MNXM1106782) + an oligoglycosylglucose (MNXM725900) = an oligoglycosyl-(1->4)-beta-D-glucosylceramide (MNXM739051) + H2O (WATER)
Not balanced or not checked.
EC numbers: 3.2.1.123 (endoglycosylceramidase)

The same reaction in each source database:
- MetaCyc ENDOGLYCOSYLCERAMIDASE-RXN: an oligoglycosyl-(1->4)-beta-D-glucosylceramide + H2O => an oligoglycosylglucose + a ceramide
